Organism: Cereibacter sphaeroides (strain ATCC 17025 / ATH 2.4.3) (Rhodobacter sphaeroides)

Member: S-adenosylmethionine:tRNA ribosyltransferase-isomerase, gene queA (Rsph17025_1850), UniProt A4WTM7, EC 2.4.99.17
  7-aminomethyl-7-carbaguanosine(34) in tRNA + S-adenosyl-L-methionine = epoxyqueuosine(34) in tRNA + adenine + L-methionine + 2 H(+) [RHEA:32155]
  Location: Cytoplasm
  Evidence for the pathway: by sequence model

Pathway: tRNA-queuosine biosynthesis (trna modification) in Cereibacter sphaeroides (strain ATCC 17025 / ATH 2.4.3) (Rhodobacter sphaeroides).
